Esr2, estrogen receptor 2 (ER beta) (Rattus norvegicus)

Lipid-related gene in the LIPID MAPS Proteome Database (LMP012477). Gene ID 25149. UniProt Q62986.

Synonyms: Erb2; ERbeta; ER-beta;
Map Location: 6q24
Summary: binds estrogen and mediates transcriptional activation [RGD, Feb 2006]
Function: Binds estrogens with an affinity similar to that of ER- alpha, and activates expression of reporter genes containing estrogen response elements (ERE) in an estrogen-dependent manner. Isoform 3 and isoform 4 are unable to bind DNA and activate transcription due to the truncation of the DNA binding domain. Isoform 2 shows loss of ligand binding affinity and suppresses ER- alpha and ER-beta1 mediated transcriptional activation and may act as a dominant negative regulator of estrogen action.
Ptm: Phosphorylation at Ser-87 and Ser-105 recruits NCOA1
Similarity: Belongs to the nuclear hormone receptor family. NR3 subfamily
Similarity: Contains 1 nuclear receptor DNA-binding domain
Subcellular Location: Nucleus.
Subunit: Binds DNA as a homodimer. Can form a heterodimer with ESR1. Interacts with NCOA1, NCOA3, NCOA5 and NCOA6 coactivators, leading to a strong increase of transcription of target genes. Interacts with PELP1, UBE1C and AKAP13. Interacts with DNTTIP2 (By similarity). Interacts with CCDC62 in the presence of estradiol/E2; this interaction seems to enhance the transcription of target genes. Interacts with PRMT2 (By similarity). Interacts with DYX1C1. {ECO:0000250, ECO:0000269 PubMed:11818503, ECO:0000269 PubMed:19423554}.
Tissue Specificity: Expressed in prostate, ovary, lung, liver, kidney, fat, bone, brain, uterus and testis.
KEGG pathways: Estrogen signaling pathway; Prolactin signaling pathway
Reactome pathways: Gene Expression; Generic Transcription Pathway; Nuclear Receptor transcription pathway
GO function: core promoter sequence-specific DNA binding (IDA); drug binding (IPI); enzyme binding (IPI); estrogen receptor activity (IDA); estrogen response element binding (IDA); hormone binding (IDA); peroxisome proliferator activated receptor binding (IPI); RNA polymerase II core promoter proximal region sequence-specific DNA binding (IDA); RNA polymerase II core promoter proximal region sequence-specific DNA binding transcription factor activity involved in positive regulation of transcription (IDA); sequence-specific DNA binding (IDA); steroid binding (IDA); steroid hormone binding (IPI); steroid hormone receptor activity (IDA); zinc ion binding (IEA)
GO process: amygdala development (IEP); behavioral fear response (IDA); cellular response to drug (IEP); cellular response to estradiol stimulus (IEP); cellular response to magnetism (IEP); cellular response to organic cyclic compound (IEP); cerebellum development (IEP); estrus (IMP); female gonad development (IEP); hypothalamus development (IEP); intracellular estrogen receptor signaling pathway (TAS); intracellular steroid hormone receptor signaling pathway (IDA); learning or memory (IMP); male gonad development (IEP); negative regulation of behavior (IDA); negative regulation of cell death (IMP); negative regulation of epithelial cell proliferation (IDA); negative regulation of feeding behavior (IMP); negative regulation of neuron death (IDA); negative regulation of reactive oxygen species metabolic process (IMP); negative regulation of smooth muscle cell proliferation (IMP); negative regulation of transcription from RNA polymerase II promoter (IDA); ovarian follicle development (IEP); positive regulation of apoptotic process (IDA); positive regulation of epidermal growth factor receptor signaling pathway (IMP); positive regulation of ERK1 and ERK2 cascade (IDA); positive regulation of sequence-specific DNA binding transcription factor activity (ISS); positive regulation of transcription, DNA-templated (IDA); positive regulation of transcription from RNA polymerase II promoter (IDA); prostate gland development (IEP); regulation of neuron apoptotic process (IDA); response to activity (IEP); response to dexamethasone (IEP); response to drug (IEP); response to estradiol (IEP); response to estrogen (IEP); response to ethanol (IEP); response to genistein (IEP); response to hormone (IEP); response to human chorionic gonadotropin (IEP); response to insecticide (IEP); response to nutrient levels (IEP); response to organic cyclic compound (IEP); response to salt (IEP); response to testosterone (IMP); response to water deprivation (IEP); Sertoli cell development (IEP); Sertoli cell proliferation (IMP)
GO component: cilium (IDA); cytoplasm (IDA); mitochondrion (IDA); neuronal cell body (IDA); neuron projection (IDA); nucleus (IDA); perikaryon (IDA); perinuclear region of cytoplasm (IDA); plasma membrane (IDA); protein-DNA complex (IDA)
Domains: Estrogen receptor beta, N-terminal; Estrogen receptor beta/gamma; Nuclear hormone receptor, ligand-binding; Nuclear hormone receptor, ligand-binding, core; Oestrogen receptor/oestrogen-related receptor; Steroid hormone receptor; Zinc finger, NHR/GATA-type; Zinc finger, nuclear hormone receptor-type